Pathway figure: Role of miR-146a in diabetic microvascular complications
Paper: MicroRNA and Microvascular Complications of Diabetes. F. Barutta, et al. Int J Endocrinol. 2018;2018:6890501. PMC5863305, F1
Automatic matches of the figure's words to Homo sapiens gene names (unchecked): TRAF6, NOTCH1, ERBB4, STAT3, IRAK2, IRAK1, CP

Caption: Role of miR-146a in diabetic microvascular complications. (a) In normoglycemic conditions, miR-146 is induced by NF-κB, and it inhibits NF-κB by suppressing its target genes interleukin-1 receptor-associated kinase 1/2 (IRAK1/2) and TNF receptor-associated factor 6 (TRAF6). Moreover, miR-146 represses expression of fibronectin (Fn) in retinal cells and ErbB4/Notch1 in podocytes. (b) In the presence of diabetes, there is an absolute/relative miR-146 deficiency leading to insufficient inhibition (light blue lines) of IRAK1/2/TRAF6 (enhancing inflammation), Fn expression (favoring fibrosis), and TGF-β1/ErbB4/Notch1 signaling (leading to podocyte damage). Enhanced signaling through the TGF-β1-ErbB4 pathway increases autocrine synthesis of MCP-1, further reducing miR-146a levels via MCPIP1 in a feed-forward loop. Grey boxes: miR-146 target genes; dotted lines: inhibition; continuous line: activation/induction.
